Pathway: selenocysteinyl-tRNA(Sec) biosynthesis
Organism: Solidesulfovibrio magneticus (strain ATCC 700980 / DSM 13731 / RS-1) (Desulfovibrio magneticus)

Class: Aminoacyl-tRNA biosynthesis

Sub-pathway: L-seryl-tRNA(Sec) from L-serine and tRNA(Sec)
Step 1 of 1: Serine--tRNA ligase, gene serS (DMR_03770), UniProt C4XHA0, EC 6.1.1.11
  tRNA(Ser) + L-serine + ATP = L-seryl-tRNA(Ser) + AMP + diphosphate + H(+) [RHEA:12292]
  tRNA(Sec) + L-serine + ATP = L-seryl-tRNA(Sec) + AMP + diphosphate + H(+) [RHEA:42580]
  Location: Cytoplasm
  Function: Catalyzes the attachment of serine to tRNA(Ser). Is also able to aminoacylate tRNA(Sec) with serine, to form the misacylated tRNA L-seryl-tRNA(Sec), which will be further converted into selenocysteinyl-tRNA(Sec).
  Evidence for the pathway: by sequence model

Sub-pathway: selenocysteinyl-tRNA(Sec) from L-seryl-tRNA(Sec) (bacterial route)
Step 1 of 1: L-seryl-tRNA(Sec) selenium transferase, gene selA (DMR_30540), UniProt C4XIH0, EC 2.9.1.1
  L-seryl-tRNA(Sec) + selenophosphate + H(+) = L-selenocysteinyl-tRNA(Sec) + phosphate [RHEA:22728]
  Cofactors: pyridoxal 5'-phosphate
  Location: Cytoplasm
  Function: Converts seryl-tRNA(Sec) to selenocysteinyl-tRNA(Sec) required for selenoprotein biosynthesis.
  Evidence for the pathway: by sequence model
